Ornithine carbamoyltransferase (gene ARCB, UniProt A7ZCL8, HMDBP12474); also called OTCase

Organism: Campylobacter concisus 13826
EC: 2.1.3.3
Specific function: Reversibly catalyzes the transfer of the carbamoyl group from carbamoyl phosphate (CP) to the N(epsilon) atom of ornithine (ORN) to produce L-citrulline.
Domains: OTCace (PF00185), OTCace_N (PF02729)

Associated metabolites
Carbamoyl

Pathways
Arginine biosynthesis (map00220); Biosynthesis of amino acids (map01230); Biosynthesis of secondary metabolites (map01110); L-arginine degradation via ADI pathway

Gene Ontology
Biological process: arginine catabolic process to ornithine; arginine deiminase pathway
Cellular component: cytoplasm
Molecular function: amino acid binding; ornithine carbamoyltransferase activity